SynGO synapse annotation of Ncan
Organism: Mus musculus
Type: Gene Ontology causal activity model
Rationale: Neurocan localization in the prefrontal cortex (P18) was probed at the electron microscope level by immunogold labeling. Neurocan labeling was sometimes seen at the somal membrane in proximity to synaptic vesicle-containing axon terminals Fig. 2E shows an electron micrograph of immunogold labeling for neurocan along the membrane of a neuronal soma (black arrows point to examples). Fig. 2F depicts an electron micrograph of an inhibitory axon terminal onto a neuronal soma. Fig. 2G verifies the specificity of the antibody.. Experimental description: "C57BL/6 WT mice were anesthetized and perfused transcardially with phosphate bufered saline (PBS) followed by 4% PFA+0.1% glutaraldehyde in PBS.". p.12
Gene products: Ncan

Annotated activities:
1. activity of Ncan [PMID 29670169]
   occurs in: perisynaptic extracellular matrix (part of GABA-ergic synapse (part of cerebral cortex)) [PMID 29670169]